Source: MetaCyc pathway diagram

Processes:
1. gln + H2O + PRPP <=> 5-phospho-β-D-ribosylamine + diphosphate + glu
   catalysed by: Ade4 (needs or is activated by Mg2+) (inhibited by Fe2+, GTP, ADP, Zn2+, AMP, Ca2+, ITP, ATP, Co2+); ATase; PurF (needs or is activated by GTP, GDP, Mg2+) (inhibited by p-mercuribenzoate, ADP, IMP, iodoacetamide, XMP, 6-diazo-5-oxonorleucine, L-2-amino-4-oxo-5-chloropentanoate, GMP, AMP); Ade4 (needs or is activated by Mg2+) (inhibited by ADP, ATP, Ca2+, AMP, Co2+, Fe2+, ITP, GTP, Zn2+)
2. 5-phospho-β-D-ribosylamine => 2'-hydroxypyridoxol
3. 2'-hydroxypyridoxol + A(H2) => H2O + A + pyridoxine
4. NADP+ + pyridoxine => NADPH + H+ + pyridoxal
   catalysed by: YPR127W; pyridoxal reductase
5. pyridoxal + ATP => H+ + PLP + ADP
   catalysed by: pyridoxal kinase; PdxK (needs or is activated by Mg2+, K+) (inhibited by AMP, 5-deoxypyridoxal, PLP, pyridoxal); pyridoxal kinase / pyridoxamine kinase / pyridoxine kinase; PdxY; pyridoxal kinase (needs or is activated by Zn2+)
6. ATP + pyridoxine => ADP + pyridoxine 5'-phosphate + H+
   catalysed by: PdxK; pyridoxal kinase; pyridoxal kinase / pyridoxamine kinase / pyridoxine kinase
7. pyridoxine 5'-phosphate + O2 => hydrogen peroxide + PLP
   catalysed by: PdxH (needs or is activated by FMN) (inhibited by 4-deoxypyridoxine 5'-phosphate, pyridoxine 5'-phosphate, PLP); pyridoxine/pyridoxamine 5'-phosphate oxidase; pyridoxamine 5'-phosphate oxidase/pyridoxine 5'-phosphate oxidase; pyridoxine-5'-phosphate oxidase; pyridoxine 5'-phosphate oxidase; pyridoxine/pyridoxamine 5'-phosphate oxidase (inhibited by Hg2+, Cd2+, Zn2+)
8. [an HMP-P synthase]-L-histidine + PLP => an HMP-P synthase + HMP-P
   catalysed by: 4-amino-2-methyl-5-phosphomethylpyrimidine synthase; THI5
9. ATP + HMP-P => HMP-PP + ADP
   catalysed by: ThiD; THI20; THI21; 4-amino-2-methyl-5-phosphomethylpyrimidine kinase

The pathway described above is: 4-amino-2-methyl-5-diphosphomethylpyrimidine biosynthesis II

Identifier: PWY-7282
